Uridine Diphosphate N-Acetylglucosamine
Sus scrofa, Comparative Toxicogenomics Database, MeSH D014537

Effects on cell and tissue processes:
- [deoxynivalenol affects regulation of cellular metabolic process] which results in increased abundance of Uridine Diphosphate N-Acetylglucosamine, in Intestinal Mucosa, Cell Line (PMID 35307453)
